Flavonoid biosynthesis in Pueraria montana var. lobata (Kudzu vine) (Pueraria lobata)

Class: Secondary metabolite biosynthesis

Member: Chalcone--flavanone isomerase, gene CHI, UniProt Q43056, EC 5.5.1.6
  a chalcone = a flavanone.
  Function: Catalyzes the intramolecular cyclization of bicyclic chalcones into tricyclic (S)-flavanones. Responsible for the isomerization of 4,2',4',6'-tetrahydroxychalcone (also termed chalcone) into naringenin.
Member: Chalcone synthase, gene CHS, UniProt P23569, EC 2.3.1.74
  (E)-4-coumaroyl-CoA + 3 malonyl-CoA + 3 H(+) = 2',4,4',6'-tetrahydroxychalcone + 3 CO2 + 4 CoA [RHEA:11128]
